# MYB3 regulon

Organism: Arabidopsis thaliana
Source: AGRIS AtRegNet

Targets (3):
- 4CL1 (AT1G51680), 4-coumarate:CoA ligase 1: direct, Taylor-Teeples et al. 2014, PMID 25533953
- C4H (AT2G30490), cinnamate-4-hydroxylase: direct, Taylor-Teeples et al. 2014, PMID 25533953
- HCT (AT5G48930), hydroxycinnamoyl-CoA shikimate/quinate hydroxycinnamoyl transferase: direct, Taylor-Teeples et al. 2014, PMID 25533953

Regulator gene: AT1G22640, myb domain protein 3
